Organism: Homo sapiens

Regulation collected from pathway and interaction resources:
AR (Androgen receptor) regulates transcription of [this gene product] [HTRIdb; PMID 20610535]
Binding partners, no direction known: EDC3 [HuRI, IntAct; PMID 21516116, 25416956, 29892012, 31515488, 32296183]

Intercellular roles and location: intracellular

Target: ANXA10
Identifier: Q9UJ72
Protein name: Annexin A10